One subsystem of Koduru2022 - Lactobacillus fermentum ATCC 14931 (BioModels MODEL2210190004), a genome-scale metabolic model of Limosilactobacillus fermentum ATCC 14931: 154 reactions and 87 genes.

1. acetaldehyde reversible transport
   Acetaldehyde [extracellular] <-> Acetaldehyde [cytoplasm]

2. N-acetylgalactosamine transport via PEP:Pyr PTS, EC 2.7.1.69
   N-Acetyl-D-galactosamine [extracellular] + Phosphoenolpyruvate [cytoplasm] -> N-acetylgalactosamine 6-phosphate [cytoplasm] + Pyruvate [cytoplasm]
   Genes: COBRAProtein48 [HMPREF0511_RS08290] and COBRAProtein47 [HMPREF0511_RS00180]

3. pyruvate reversible transport via proton symport
   H+ [extracellular] + Pyruvate [extracellular] <-> H+ [cytoplasm] + Pyruvate [cytoplasm]

4. arbutin transport via PEP Pyr PTS, EC 2.7.1.69
   Arbutin [extracellular] + Phosphoenolpyruvate [cytoplasm] <-> Arbutin 6-phosphate [cytoplasm] + Pyruvate [cytoplasm]
   Genes: COBRAProtein47 [HMPREF0511_RS00180]

5. D glucosamine transport via PEP Pyr PTS, EC 2.7.1.69
   D-Glucosamine [extracellular] + Phosphoenolpyruvate [cytoplasm] <-> D-Glucosamine 6-phosphate [cytoplasm] + Pyruvate [cytoplasm]
   Genes: COBRAProtein47 [HMPREF0511_RS00180]

6. N-Acetyl-D-glucosamine transport via PEP:Pyr PTS, EC 2.7.1.69
   N-Acetyl-D-glucosamine [extracellular] + Phosphoenolpyruvate [cytoplasm] -> N-Acetyl-D-glucosamine 6-phosphate [cytoplasm] + Pyruvate [cytoplasm]
   Genes: (COBRAProtein48 [HMPREF0511_RS08290] and COBRAProtein47 [HMPREF0511_RS00180]) or (COBRAProtein48 [HMPREF0511_RS08290] and COBRAProtein47 [HMPREF0511_RS00180])

7. acetate transport in/out via proton symport
   Acetate [extracellular] + H+ [extracellular] <-> Acetate [cytoplasm] + H+ [cytoplasm]

8. (R)-acetoin diffusion
   (R)-Acetoin [extracellular] <-> (R)-Acetoin [cytoplasm]

9. adenine transport via proton symport (reversible)
   Adenine [extracellular] + H+ [extracellular] <-> Adenine [cytoplasm] + H+ [cytoplasm]

10. 2-Aminoethyl phosphonate (AEP) transport via ABC system
   (2-Aminoethyl)phosphonate [extracellular] + ATP [cytoplasm] + H2O [cytoplasm] -> (2-Aminoethyl)phosphonate [cytoplasm] + ADP [cytoplasm] + H+ [cytoplasm] + Phosphate [cytoplasm]
   Genes: COBRAProtein73 [HMPREF0511_RS01735] or COBRAProtein73 [HMPREF0511_RS01735]

11. D alanine transport inout via proton symport
   D-Alanine [extracellular] + H+ [extracellular] <-> D-Alanine [cytoplasm] + H+ [cytoplasm]
   Genes: COBRAProtein85 [HMPREF0511_RS03610]

12. L alanine transport inout via proton symport
   L-Alanine [extracellular] + H+ [extracellular] <-> L-Alanine [cytoplasm] + H+ [cytoplasm]

13. L-arabinoase extracellular transport
   L-Arabinose [extracellular] <-> L-Arabinose [cytoplasm]
   Genes: COBRAProtein94 [HMPREF0511_RS08740]

14. L-arginine transport in via proton symport
   L-Arginine [extracellular] + H+ [extracellular] -> L-Arginine [cytoplasm] + H+ [cytoplasm]
   Genes: COBRAProtein97 [HMPREF0511_0637] or COBRAProtein98 [HMPREF0511_0725]

15. L-asparagine transport in via proton symport
   L-Asparagine [extracellular] + H+ [extracellular] -> L-Asparagine [cytoplasm] + H+ [cytoplasm]

16. L-aspartate transport in via proton symport
   L-Aspartate [extracellular] + H+ [extracellular] -> L-Aspartate [cytoplasm] + H+ [cytoplasm]

17. (R,R)-butanediol transport in/out via diffusion reversible
   (R,R)-2,3-Butanediol [cytoplasm] <-> (R,R)-2,3-Butanediol [extracellular]

18. Biotin uptake
   Biotin [extracellular] + H+ [extracellular] -> Biotin [cytoplasm] + H+ [cytoplasm]

19. benzaldehyde transport
   Benzaldehyde [cytoplasm] <-> Benzaldehyde [extracellular]

20. cellobiose transport via PEP:Pyr PTS, EC 2.7.1.69
   cellobiose [extracellular] + Phosphoenolpyruvate [cytoplasm] -> 6-Phospho-beta-D-glucosyl-(1,4)-D-glucose [cytoplasm] + Pyruvate [cytoplasm]
   Genes: COBRAProtein135 [HMPREF0511_RS06230] and COBRAProtein48 [HMPREF0511_RS08290] and COBRAProtein47 [HMPREF0511_RS00180]

21. choline transport via ABC system
   ATP [cytoplasm] + Choline [extracellular] + H2O [cytoplasm] -> ADP [cytoplasm] + Choline [cytoplasm] + H+ [cytoplasm] + Phosphate [cytoplasm]
   Genes: COBRAProtein139 [HMPREF0511_RS05420] and COBRAProtein138 [HMPREF0511_RS05415] and COBRAProtein137 [HMPREF0511_RS05410]

22. citrate transport in/out via proton symport
   Citrate [extracellular] + H+ [extracellular] <-> Citrate [cytoplasm] + H+ [cytoplasm]
   Genes: COBRAProtein145 [HMPREF0511_RS01010]

23. CO2 transport out via diffusion
   CO2 [extracellular] <-> CO2 [cytoplasm]

24. cytosine transport in/out via proton symporter
   Cytosine [extracellular] + H+ [extracellular] <-> Cytosine [cytoplasm] + H+ [cytoplasm]
   Genes: COBRAProtein148 [HMPREF0511_RS05615]

25. L-cysteine transport in via proton symport
   L-Cysteine [extracellular] + H+ [extracellular] -> L-Cysteine [cytoplasm] + H+ [cytoplasm]

26. Dihydroxyacetone transport via facilitated diffusion
   Dihydroxyacetone [extracellular] <-> Dihydroxyacetone [cytoplasm]

27. diacetyl diffusion
   Diacetyl [cytoplasm] <-> Diacetyl [extracellular]

28. D-lactate transport via proton symport
   H+ [extracellular] + D-Lactate [extracellular] <-> H+ [cytoplasm] + D-Lactate [cytoplasm]

29. deoxyribose transport in via proton symporter
   Deoxyribose [extracellular] + H+ [extracellular] -> Deoxyribose [cytoplasm] + H+ [cytoplasm]
   Genes: COBRAProtein192 [HMPREF0511_RS00175]

30. ethanol transport in/out via diffusion
   Ethanol [extracellular] <-> Ethanol [cytoplasm]

31. iron II transport via ABC system
   ATP [cytoplasm] + Fe2+ [extracellular] + H2O [cytoplasm] -> ADP [cytoplasm] + Fe2+ [cytoplasm] + H+ [cytoplasm] + Phosphate [cytoplasm]
   Genes: COBRAProtein205 [HMPREF0511_RS06375]

32. folate transport via proton simport
   Folate [extracellular] + H+ [extracellular] <-> Folate [cytoplasm] + H+ [cytoplasm]

33. formate transport in via proton symport
   Formate [extracellular] + H+ [extracellular] <-> Formate [cytoplasm] + H+ [cytoplasm]

34. D-fructose transport via PEP:Pyr PTS, EC 2.7.1.69
   D-Fructose [extracellular] + Phosphoenolpyruvate [cytoplasm] -> D-Fructose 1-phosphate [cytoplasm] + Pyruvate [cytoplasm]
   Genes: COBRAProtein48 [HMPREF0511_RS08290] and COBRAProtein47 [HMPREF0511_RS00180]

35. L-fucose transport via proton symport
   L-Fucose [extracellular] + H+ [extracellular] <-> L-Fucose [cytoplasm] + H+ [cytoplasm]
   Genes: COBRAProtein192 [HMPREF0511_RS00175]

36. 4-aminobutyrate transport in/out via proton symport
   4-Aminobutanoate [extracellular] + H+ [extracellular] <-> 4-Aminobutanoate [cytoplasm] + H+ [cytoplasm]
   Genes: COBRAProtein224 [HMPREF0511_RS00755] or COBRAProtein225 [HMPREF0511_RS03195]

37. Galactitol transport via PEP:Pyr PTS, EC 2.7.1.69
   Galactitol [extracellular] + Phosphoenolpyruvate [cytoplasm] -> Galactitol 1-phosphate [cytoplasm] + Pyruvate [cytoplasm]
   Genes: COBRAProtein231 [HMPREF0511_RS00140] and COBRAProtein48 [HMPREF0511_RS08290] and COBRAProtein47 [HMPREF0511_RS00180]

38. D-gluconate transport via proton symport
   D-Gluconate [extracellular] + H+ [extracellular] <-> D-Gluconate [cytoplasm] + H+ [cytoplasm]
   Genes: COBRAProtein240 [HMPREF0511_RS06620] or COBRAProtein239 [HMPREF0511_RS04695]

39. D-glucose transport via PEP:Pyr PTS, EC 2.7.1.69
   D-Glucose [extracellular] + Phosphoenolpyruvate [cytoplasm] -> D-Glucose 6-phosphate [cytoplasm] + Pyruvate [cytoplasm]
   Genes: (COBRAProtein48 [HMPREF0511_RS08290] and COBRAProtein47 [HMPREF0511_RS00180]) or (COBRAProtein48 [HMPREF0511_RS08290] and COBRAProtein47 [HMPREF0511_RS00180])

40. L-glutamine transport via ABC system, EC 3.6.3.21
   ATP [cytoplasm] + L-Glutamine [extracellular] + H2O [cytoplasm] -> ADP [cytoplasm] + L-Glutamine [cytoplasm] + H+ [cytoplasm] + Phosphate [cytoplasm]
   Genes: (COBRAProtein243 [HMPREF0511_RS03600] and COBRAProtein244 [HMPREF0511_RS03605]) or (COBRAProtein247 [HMPREF0511_RS04750] and COBRAProtein246 [HMPREF0511_RS04745] and COBRAProtein245 [HMPREF0511_RS04740]) or (COBRAProtein242 [HMPREF0511_RS02525] and COBRAProtein249 [HMPREF0511_RS06750]) or (COBRAProtein241 [HMPREF0511_RS01730] and COBRAProtein248 [HMPREF0511_RS06035])

41. L glutamate transport via ABC system, EC 3.6.3.21
   ATP [cytoplasm] + L-Glutamate [extracellular] + H2O [cytoplasm] -> ADP [cytoplasm] + L-Glutamate [cytoplasm] + H+ [cytoplasm] + Phosphate [cytoplasm]
   Genes: COBRAProtein242 [HMPREF0511_RS02525] or COBRAProtein97 [HMPREF0511_0637] or COBRAProtein98 [HMPREF0511_0725]

42. L-glutamate transport in via proton symport
   L-Glutamate [extracellular] + H+ [extracellular] <-> L-Glutamate [cytoplasm] + H+ [cytoplasm]
   Genes: COBRAProtein263 [HMPREF0511_RS00020]

43. glycine betaine transport via ABC system
   ATP [cytoplasm] + Glycine betaine [extracellular] + H2O [cytoplasm] -> ADP [cytoplasm] + Glycine betaine [cytoplasm] + H+ [cytoplasm] + Phosphate [cytoplasm]
   Genes: COBRAProtein139 [HMPREF0511_RS05420] and COBRAProtein138 [HMPREF0511_RS05415] and COBRAProtein137 [HMPREF0511_RS05410]

44. glycolate transport via proton symport
   Glycolate [extracellular] + H+ [extracellular] <-> Glycolate [cytoplasm] + H+ [cytoplasm]

45. glycerol transport via uniport (facilitated diffusion)
   Glycerol [extracellular] -> Glycerol [cytoplasm]
   Genes: COBRAProtein266 [HMPREF0511_RS00225]

46. glycine transport inout via proton symport
   Glycine [extracellular] + H+ [extracellular] <-> Glycine [cytoplasm] + H+ [cytoplasm]

47. guanine transport in via proton symport
   Guanine [extracellular] + H+ [extracellular] -> Guanine [cytoplasm] + H+ [cytoplasm]
   Genes: COBRAProtein148 [HMPREF0511_RS05615] or COBRAProtein282 [HMPREF0511_RS03045]

48. H2O transport via diffusion
   H2O [extracellular] <-> H2O [cytoplasm]

49. L-histidine transport via ABC system
   ATP [cytoplasm] + H2O [cytoplasm] + L-Histidine [extracellular] -> ADP [cytoplasm] + H+ [cytoplasm] + L-Histidine [cytoplasm] + Phosphate [cytoplasm]
   Genes: COBRAProtein287 [HMPREF0511_0991] or COBRAProtein97 [HMPREF0511_0637] or COBRAProtein98 [HMPREF0511_0725]

50. hypoxanthine transport in via proton symport
   H+ [extracellular] + Hypoxanthine [extracellular] -> H+ [cytoplasm] + Hypoxanthine [cytoplasm]
   Genes: COBRAProtein282 [HMPREF0511_RS03045]

51. L-isoeucine transport in/out via proton symport
   H+ [extracellular] + L-Isoleucine [extracellular] <-> H+ [cytoplasm] + L-Isoleucine [cytoplasm]
   Genes: COBRAProtein304 [HMPREF0511_RS03745] or COBRAProtein305 [HMPREF0511_RS08590]

52. imidazole lactate transport (H+ symport)
   H+ [cytoplasm] + imidazole lactate [cytoplasm] <-> H+ [extracellular] + imidazole lactate [extracellular]

53. inosine transport in via proton symport
   H+ [extracellular] + Inosine [extracellular] <-> H+ [cytoplasm] + Inosine [cytoplasm]

54. lactose transport in/out via proton symport
   H+ [extracellular] + Lactose [extracellular] <-> H+ [cytoplasm] + Lactose [cytoplasm]
   Genes: COBRAProtein315 [HMPREF0511_RS08370] or COBRAProtein314 [HMPREF0511_RS02955]

55. L-leucine transport in/out via proton symport
   H+ [extracellular] + L-Leucine [extracellular] <-> H+ [cytoplasm] + L-Leucine [cytoplasm]
   Genes: COBRAProtein304 [HMPREF0511_RS03745] or COBRAProtein305 [HMPREF0511_RS08590]

56. L-lactate reversible transport via proton symport
   H+ [cytoplasm] + L-Lactate [cytoplasm] -> H+ [extracellular] + L-Lactate [extracellular]

57. L-lysine transport in/out via proton symport
   H+ [extracellular] + L-Lysine [extracellular] <-> H+ [cytoplasm] + L-Lysine [cytoplasm]
   Genes: COBRAProtein322 [HMPREF0511_RS01155]

58. Malate/Lactate exchange, EC 4.1.1.101
   L-Lactate [cytoplasm] + L-Malate [extracellular] -> L-Lactate [extracellular] + L-Malate [cytoplasm]
   Genes: COBRAProtein325 [HMPREF0511_RS08450] or COBRAProtein324 [HMPREF0511_RS00770]

59. malate symporter
   H+ [extracellular] + L-Malate [extracellular] -> H+ [cytoplasm] + L-Malate [cytoplasm]
   Genes: COBRAProtein325 [HMPREF0511_RS08450]

60. D-mannose transport via PEP:Pyr PTS, EC 2.7.1.69
   D-Mannose [extracellular] + Phosphoenolpyruvate [cytoplasm] -> D-Mannose 6-phosphate [cytoplasm] + Pyruvate [cytoplasm]
   Genes: (COBRAProtein332 [HMPREF0511_RS04355] or COBRAProtein331 [HMPREF0511_RS04350]) and COBRAProtein333 [HMPREF0511_RS04360] and COBRAProtein334 [HMPREF0511_RS04365] and COBRAProtein48 [HMPREF0511_RS08290] and COBRAProtein47 [HMPREF0511_RS00180]

61. melibiose transport in via symport
   H+ [extracellular] + Melibiose [extracellular] -> H+ [cytoplasm] + Melibiose [cytoplasm]
   Genes: COBRAProtein314 [HMPREF0511_RS02955]

62. L-methionine transport in via proton symport
   H+ [extracellular] + L-Methionine [extracellular] -> H+ [cytoplasm] + L-Methionine [cytoplasm]

63. Nicotinic acid uptake
   Nicotinate [extracellular] -> Nicotinate [cytoplasm]

64. sodium transport out via proton antiport
   H+ [extracellular] + Sodium [cytoplasm] -> H+ [cytoplasm] + Sodium [extracellular]
   Genes: COBRAProtein362 [HMPREF0511_RS00310] or COBRAProtein363 [HMPREF0511_RS09135]

65. ammonia transport via diffusion
   Ammonium [extracellular] <-> Ammonium [cytoplasm]
   Genes: COBRAProtein365 [HMPREF0511_RS00435]

66. nitrite transport out via proton antiport
   H+ [extracellular] + Nitrite [cytoplasm] -> H+ [cytoplasm] + Nitrite [extracellular]
   Genes: COBRAProtein367 [HMPREF0511_RS06470]

67. O2 transport in via diffusion
   O2 [extracellular] <-> O2 [cytoplasm]

68. Orotic acid transport in/out via proton symporter
   H+ [extracellular] + Orotate [extracellular] <-> H+ [cytoplasm] + Orotate [cytoplasm]

69. para aminobenzoic acid transport
   4-Aminobenzoate [extracellular] <-> 4-Aminobenzoate [cytoplasm]

70. phenylacetaldehyde transport
   Phenylacetaldehyde [cytoplasm] <-> Phenylacetaldehyde [extracellular]

71. pyridoxin transport via proton symport
   H+ [extracellular] + Pyridoxine [extracellular] -> H+ [cytoplasm] + Pyridoxine [cytoplasm]

72. phenylethylalcohol transport
   Phenylethyl alcohol [cytoplasm] <-> Phenylethyl alcohol [extracellular]

73. Phenol transport
   Phenol [cytoplasm] <-> Phenol [extracellular]

74. L-phenylalanine transport in/out via proton symport
   H+ [extracellular] + L-Phenylalanine [extracellular] <-> H+ [cytoplasm] + L-Phenylalanine [cytoplasm]

75. phenyl lactate diffusion
   Phenyl lactate [cytoplasm] -> Phenyl lactate [extracellular]

76. phosphate transport via ABC system, EC 3.6.3.27
   ATP [cytoplasm] + H2O [cytoplasm] + Phosphate [extracellular] -> ADP [cytoplasm] + H+ [cytoplasm] + 2 Phosphate [cytoplasm]
   Genes: COBRAProtein407 [HMPREF0511_RS07490] and COBRAProtein408 [HMPREF0511_RS07495] and COBRAProtein409 [HMPREF0511_RS07500] and COBRAProtein410 [HMPREF0511_RS07505] and COBRAProtein411 [HMPREF0511_RS07510]

77. Pantothenate reversible transport via proton symport
   H+ [extracellular] + (R)-Pantothenate [extracellular] <-> H+ [cytoplasm] + (R)-Pantothenate [cytoplasm]

78. diphosphate transport in via ABC system
   ATP [cytoplasm] + H2O [cytoplasm] + Diphosphate [extracellular] -> ADP [cytoplasm] + H+ [cytoplasm] + Phosphate [cytoplasm] + Diphosphate [cytoplasm]
   Genes: COBRAProtein407 [HMPREF0511_RS07490] and COBRAProtein408 [HMPREF0511_RS07495] and COBRAProtein409 [HMPREF0511_RS07500] and COBRAProtein410 [HMPREF0511_RS07505] and COBRAProtein411 [HMPREF0511_RS07510]

79. L-proline transport in via proton symport
   H+ [extracellular] + L-Proline [extracellular] -> H+ [cytoplasm] + L-Proline [cytoplasm]

80. pyridoxamine transport
   H+ [extracellular] + Pyridoxamine [extracellular] <-> H+ [cytoplasm] + Pyridoxamine [cytoplasm]

81. riboflavin transport in via proton symport
   H+ [extracellular] + Riboflavin [extracellular] -> H+ [cytoplasm] + Riboflavin [cytoplasm]

82. ribose transport in via proton symporter
   H+ [extracellular] + D-Ribose [extracellular] -> H+ [cytoplasm] + D-Ribose [cytoplasm]

83. D-sorbitol transport via PEP:Pyr PTS, EC 2.7.1.69
   Phosphoenolpyruvate [cytoplasm] + D-Sorbitol [extracellular] -> Pyruvate [cytoplasm] + D-Sorbitol 6-phosphate [cytoplasm]
   Genes: COBRAProtein48 [HMPREF0511_RS08290] and COBRAProtein47 [HMPREF0511_RS00180]

84. L-serine transport in/out via proton symport
   H+ [extracellular] + L-Serine [extracellular] <-> H+ [cytoplasm] + L-Serine [cytoplasm]

85. Shikimate transport
   H+ [extracellular] + Shikimate [extracellular] -> H+ [cytoplasm] + Shikimate [cytoplasm]

86. sulfite transport via diffusion
   Sulfite [cytoplasm] -> Sulfite [extracellular]

87. sulfate transport in/out via sodium symport
   Sodium [extracellular] + Sulfate [extracellular] <-> Sodium [cytoplasm] + Sulfate [cytoplasm]

88. succinate transporter in/out via proton symport
   H+ [extracellular] + Succinate [extracellular] <-> H+ [cytoplasm] + Succinate [cytoplasm]

89. sucrose transport via PEP:Pyr PTS, EC 2.7.1.69
   Phosphoenolpyruvate [cytoplasm] + Sucrose [extracellular] -> Pyruvate [cytoplasm] + Sucrose 6-phosphate [cytoplasm]
   Genes: (COBRAProtein469 [HMPREF0511_RS00970] and COBRAProtein48 [HMPREF0511_RS08290] and COBRAProtein47 [HMPREF0511_RS00180]) or (COBRAProtein48 [HMPREF0511_RS08290] and COBRAProtein47 [HMPREF0511_RS00180]) or (COBRAProtein48 [HMPREF0511_RS08290] and COBRAProtein47 [HMPREF0511_RS00180])

90. thymidine transport in via proton symport
   H+ [extracellular] + Thymidine [extracellular] -> H+ [cytoplasm] + Thymidine [cytoplasm]
   Genes: COBRAProtein472 [HMPREF0511_RS03615]

91. L-threonine transport in via proton symport
   H+ [extracellular] + L-Threonine [extracellular] -> H+ [cytoplasm] + L-Threonine [cytoplasm]

92. trehalose transport via PEP:Pyr PTS, EC 2.7.1.69
   Phosphoenolpyruvate [cytoplasm] + Trehalose [extracellular] -> Pyruvate [cytoplasm] + alpha,alpha'-Trehalose 6-phosphate [cytoplasm]
   Genes: COBRAProtein48 [HMPREF0511_RS08290] and COBRAProtein47 [HMPREF0511_RS00180]

93. L-tryptophan transport in/out via proton symport
   H+ [extracellular] + L-Tryptophan [extracellular] <-> H+ [cytoplasm] + L-Tryptophan [cytoplasm]

94. L-tyrosine transport in/out via proton symport
   H+ [extracellular] + L-Tyrosine [extracellular] <-> H+ [cytoplasm] + L-Tyrosine [cytoplasm]

95. uracil transport in via proton symport
   H+ [extracellular] + Uracil [extracellular] -> H+ [cytoplasm] + Uracil [cytoplasm]
   Genes: COBRAProtein500 [HMPREF0511_RS04540]

96. L-valine transport in/out via proton symport
   H+ [extracellular] + L-Valine [extracellular] <-> H+ [cytoplasm] + L-Valine [cytoplasm]
   Genes: COBRAProtein304 [HMPREF0511_RS03745] or COBRAProtein305 [HMPREF0511_RS08590]

97. xanthine transport in via proton symport
   H+ [extracellular] + Xanthine [extracellular] -> H+ [cytoplasm] + Xanthine [cytoplasm]
   Genes: COBRAProtein503 [HMPREF0511_RS00385]

98. zinc transport in via ABC system
   ATP [cytoplasm] + H2O [cytoplasm] + Zinc [extracellular] -> ADP [cytoplasm] + H+ [cytoplasm] + Phosphate [cytoplasm] + Zinc [cytoplasm]
   Genes: COBRAProtein505 [HMPREF0511_RS07760]

99. Galactose proton symporter
   D-Galactose [extracellular] + H+ [extracellular] -> D-Galactose [cytoplasm] + H+ [cytoplasm]

100. L-arginine transport via ABC system, EC 3.6.3.21
   L-Arginine [extracellular] + ATP [cytoplasm] + H2O [cytoplasm] -> ADP [cytoplasm] + L-Arginine [cytoplasm] + H+ [cytoplasm] + Phosphate [cytoplasm]
   Genes: COBRAProtein515 [HMPREF0511_RS03005] and COBRAProtein242 [HMPREF0511_RS02525] and COBRAProtein516 [HMPREF0511_RS03010]

101. FCCabc
   ATP [cytoplasm] + Iron (Fe3+) [extracellular] + H2O [cytoplasm] -> ADP [cytoplasm] + Iron (Fe3+) [cytoplasm] + H+ [cytoplasm] + Phosphate [cytoplasm]
   Genes: COBRAProtein518 [HMPREF0511_RS08745] and COBRAProtein519 [HMPREF0511_RS08750]

102. D-methionine ABC transporter ATPase
   ATP [cytoplasm] + H2O [cytoplasm] + D-Methionine [extracellular] -> ADP [cytoplasm] + H+ [cytoplasm] + D-Methionine [cytoplasm] + Phosphate [cytoplasm]
   Genes: COBRAProtein521 [HMPREF0511_RS03515] and COBRAProtein520 [HMPREF0511_RS03510] and COBRAProtein522 [HMPREF0511_RS07680]

103. L-methionine transport via ABC system
   ATP [cytoplasm] + H2O [cytoplasm] + L-Methionine [extracellular] -> ADP [cytoplasm] + H+ [cytoplasm] + L-Methionine [cytoplasm] + Phosphate [cytoplasm]
   Genes: COBRAProtein521 [HMPREF0511_RS03515] and COBRAProtein520 [HMPREF0511_RS03510] and COBRAProtein522 [HMPREF0511_RS07680]

104. ABC transporter of L-proline
   ATP [cytoplasm] + H2O [cytoplasm] + L-Proline [extracellular] -> ADP [cytoplasm] + H+ [cytoplasm] + Phosphate [cytoplasm] + L-Proline [cytoplasm]
   Genes: COBRAProtein139 [HMPREF0511_RS05420]

105. Acetoin ABC transporter
   (R)-Acetoin [extracellular] + ATP [cytoplasm] + H2O [cytoplasm] -> (R)-Acetoin [cytoplasm] + ADP [cytoplasm] + H+ [cytoplasm] + Phosphate [cytoplasm]
   Genes: COBRAProtein526 [HMPREF0511_RS08230]

106. L-isoleucine transport via ABC system
   ATP [cytoplasm] + H2O [cytoplasm] + L-Isoleucine [extracellular] -> ADP [cytoplasm] + H+ [cytoplasm] + L-Isoleucine [cytoplasm] + Phosphate [cytoplasm]
   Genes: COBRAProtein244 [HMPREF0511_RS03605]

107. L-leucine transport via ABC system
   ATP [cytoplasm] + H2O [cytoplasm] + L-Leucine [extracellular] -> ADP [cytoplasm] + H+ [cytoplasm] + L-Leucine [cytoplasm] + Phosphate [cytoplasm]
   Genes: COBRAProtein244 [HMPREF0511_RS03605]

108. manganese transport via ABC system, EC 3.6.3.35
   ATP [cytoplasm] + H2O [cytoplasm] + Mn2+ [extracellular] -> ADP [cytoplasm] + H+ [cytoplasm] + Mn2+ [cytoplasm] + Phosphate [cytoplasm]
   Genes: COBRAProtein527 [HMPREF0511_RS06440]

109. D serine transport inout via proton symport
   H+ [extracellular] + D-Serine [extracellular] <-> H+ [cytoplasm] + D-Serine [cytoplasm]
   Genes: COBRAProtein528 [HMPREF0511_RS06815] or COBRAProtein85 [HMPREF0511_RS03610]

110. vitamin C permease
   L-Ascorbate [extracellular] + H+ [extracellular] -> L-Ascorbate [cytoplasm] + H+ [cytoplasm]
   Genes: COBRAProtein282 [HMPREF0511_RS03045]

111. Cyanate permease
   Cyanate [extracellular] -> Cyanate [cytoplasm] + H+ [cytoplasm]
   Genes: COBRAProtein537 [HMPREF0511_RS00060]

112. chloride channel protein EriC
   Chloride [extracellular] -> Chloride [cytoplasm]
   Genes: COBRAProtein538 [HMPREF0511_RS04870]

113. Cobalt transport via ABC system
   CO2 [extracellular] + ATP [cytoplasm] + H2O [cytoplasm] -> CO2 [cytoplasm] + ADP [cytoplasm] + H+ [cytoplasm] + Phosphate [cytoplasm]
   Genes: (COBRAProtein540 [HMPREF0511_RS00325] and COBRAProtein539 [HMPREF0511_RS00320] and COBRAProtein545 [HMPREF0511_RS01450] and COBRAProtein544 [HMPREF0511_RS01445] and COBRAProtein543 [HMPREF0511_RS01440]) or (COBRAProtein541 [HMPREF0511_RS00650] and COBRAProtein541 [HMPREF0511_RS00650] and COBRAProtein546 [HMPREF0511_RS03890]) or COBRAProtein542 [HMPREF0511_RS01115]

114. Co cation transporter
   CO2 [extracellular] -> CO2 [cytoplasm]
   Genes: COBRAProtein547 [HMPREF0511_RS00390]

115. Exopolysaccharide export
   dextran [cytoplasm] -> dextran [extracellular]
   Genes: COBRAProtein548 [HMPREF0511_RS06870] or COBRAProtein8 [HMPREF0511_RS08150]

116. D-fructose transport via PEP:Pyr PTS (f6p generating), EC 2.7.1.69
   D-Fructose [extracellular] + Phosphoenolpyruvate [cytoplasm] -> D-Fructose 6-phosphate [cytoplasm] + Pyruvate [cytoplasm]
   Genes: COBRAProtein332 [HMPREF0511_RS04355] and COBRAProtein47 [HMPREF0511_RS00180]

117. D-glucose permease
   D-Glucose [extracellular] + H+ [extracellular] -> D-Glucose [cytoplasm] + H+ [cytoplasm]
   Genes: COBRAProtein549 [HMPREF0511_RS04385]

118. glycerol uptake facilitator related permease
   Glycerol [extracellular] + H+ [extracellular] -> Glycerol [cytoplasm] + H+ [cytoplasm]
   Genes: COBRAProtein266 [HMPREF0511_RS00225]

119. ABC transporter of hydrogen carbonate
   ATP [cytoplasm] + H2O [cytoplasm] + Bicarbonate [extracellular] -> ADP [cytoplasm] + H+ [cytoplasm] + Bicarbonate [cytoplasm] + Phosphate [cytoplasm]
   Genes: COBRAProtein138 [HMPREF0511_RS05415]

120. lactose sodium symporter
   Lactose [extracellular] + Sodium [extracellular] -> Lactose [cytoplasm] + Sodium [cytoplasm]
   Genes: COBRAProtein315 [HMPREF0511_RS08370]

121. Maltose transporter
   H+ [extracellular] + Maltose [extracellular] -> H+ [cytoplasm] + Maltose [cytoplasm]
   Genes: COBRAProtein552 [HMPREF0511_RS03360]

122. Na+/malate symporter
   L-Malate [extracellular] + Sodium [extracellular] -> L-Malate [cytoplasm] + Sodium [cytoplasm]
   Genes: COBRAProtein325 [HMPREF0511_RS08450]

123. Molybdenum transport via ABC system
   Molybdenum [extracellular] + ATP [cytoplasm] + H2O [cytoplasm] -> Molybdenum [cytoplasm] + ADP [cytoplasm] + H+ [cytoplasm] + Phosphate [cytoplasm]
   Genes: COBRAProtein541 [HMPREF0511_RS00650] and COBRAProtein546 [HMPREF0511_RS03890]

124. ammonia permease
   H+ [extracellular] + Ammonium [extracellular] -> H+ [cytoplasm] + Ammonium [cytoplasm]
   Genes: COBRAProtein365 [HMPREF0511_RS00435]

125. nitrate transport via ABC system
   ATP [cytoplasm] + H2O [cytoplasm] + Nitrate [extracellular] -> ADP [cytoplasm] + H+ [cytoplasm] + Nitrate [cytoplasm] + Phosphate [cytoplasm]
   Genes: COBRAProtein138 [HMPREF0511_RS05415]

126. Nickel transport via ABC system
   Nickel [extracellular] + ATP [cytoplasm] + H2O [cytoplasm] -> Nickel [cytoplasm] + ADP [cytoplasm] + H+ [cytoplasm] + Phosphate [cytoplasm]
   Genes: COBRAProtein541 [HMPREF0511_RS00650] and COBRAProtein546 [HMPREF0511_RS03890]

127. Nickel permease
   Nickel [extracellular] + H+ [extracellular] -> Nickel [cytoplasm] + H+ [cytoplasm]
   Genes: COBRAProtein556 [HMPREF0511_RS00230]

128. xylose ABC transporter permease
   ATP [cytoplasm] + H2O [cytoplasm] + D-Xylose [extracellular] -> ADP [cytoplasm] + H+ [cytoplasm] + Phosphate [cytoplasm] + D-Xylose [cytoplasm]
   Genes: COBRAProtein562 [HMPREF0511_RS00445]

129. Transport of a ketoglutarate extracellular
   2-Oxoglutarate [extracellular] + H+ [extracellular] <-> 2-Oxoglutarate [cytoplasm] + H+ [cytoplasm]
   Genes: COBRAProtein145 [HMPREF0511_RS01010]

130. cobalt Co2 transport via diffusion extracellular to periplasm
   CO2 [cytoplasm] <-> CO2 [extracellular]
   Genes: COBRAProtein547 [HMPREF0511_RS00390]

131. Potassium transport
   Potassium [extracellular] <-> Potassium [cytoplasm]
   Genes: COBRAProtein574 [HMPREF0511_RS04900]

132. manganese transport in via proton symport
   H+ [extracellular] + Mn2+ [extracellular] -> H+ [cytoplasm] + Mn2+ [cytoplasm]
   Genes: COBRAProtein575 [HMPREF0511_RS03150]

133. putrescine transport via ABC system, EC 3.6.3.31
   ATP [cytoplasm] + H2O [cytoplasm] + Putrescine [extracellular] -> ADP [cytoplasm] + H+ [cytoplasm] + Phosphate [cytoplasm] + Putrescine [cytoplasm]
   Genes: COBRAProtein139 [HMPREF0511_RS05420]

134. spermidine transport via ABC system, EC 3.6.3.31
   ATP [cytoplasm] + H2O [cytoplasm] + Spermidine [extracellular] -> ADP [cytoplasm] + H+ [cytoplasm] + Phosphate [cytoplasm] + Spermidine [cytoplasm]
   Genes: COBRAProtein139 [HMPREF0511_RS05420]

135. L-valine transport via ABC system
   ATP [cytoplasm] + H2O [cytoplasm] + L-Valine [extracellular] -> ADP [cytoplasm] + H+ [cytoplasm] + Phosphate [cytoplasm] + L-Valine [cytoplasm]
   Genes: COBRAProtein244 [HMPREF0511_RS03605] and COBRAProtein242 [HMPREF0511_RS02525]

136. Propionate transport, diffusion
   Propionate (n-C3:0) [cytoplasm] <-> Propionate (n-C3:0) [extracellular]

137. H2O2 diffusion, extracellular
   Hydrogen peroxide [extracellular] <-> Hydrogen peroxide [cytoplasm]

138. Starch transport via proton symport
   H+ [extracellular] + Starch [extracellular] -> H+ [cytoplasm] + Starch [cytoplasm]
   Genes: COBRAProtein552 [HMPREF0511_RS03360]

139. Kestose transport via PTS system, EC 2.7.1.69
   Kestose (2 fru, 1 glc inulin-type fructo-oligosaccharide) [extracellular] + Phosphoenolpyruvate [cytoplasm] -> Kestose 6 phosphate [cytoplasm] + Pyruvate [cytoplasm]
   Genes: (COBRAProtein469 [HMPREF0511_RS00970] and COBRAProtein48 [HMPREF0511_RS08290] and COBRAProtein47 [HMPREF0511_RS00180]) or (COBRAProtein48 [HMPREF0511_RS08290] and COBRAProtein47 [HMPREF0511_RS00180]) or (COBRAProtein48 [HMPREF0511_RS08290] and COBRAProtein47 [HMPREF0511_RS00180])

140. methanethiol diffusion
   Methanethiol [cytoplasm] <-> Methanethiol [extracellular]

141. Glycoaldehydye reversible transport
   Glycolaldehyde [cytoplasm] <-> Glycolaldehyde [extracellular]

142. L-2-hydroxyisocaproate transport (H+ symport)
   L-2-hydroxyisocaproate [cytoplasm] + H+ [cytoplasm] <-> L-2-hydroxyisocaproate [extracellular] + H+ [extracellular]

143. 3-methylbutanol transport
   3-methylbutanol [cytoplasm] <-> 3-methylbutanol [extracellular]

144. 2-methylbutanol transport
   2-methylbutanol [cytoplasm] <-> 2-methylbutanol [extracellular]

145. 2-methylpropanal transport
   2-methylpropanal [cytoplasm] <-> 2-methylpropanal [extracellular]

146. 2-methylbutanoic acid transport (H-symport)
   2-methyl butanoic acid [cytoplasm] + H+ [cytoplasm] <-> 2-methyl butanoic acid [extracellular] + H+ [extracellular]

147. 2-methylpropanoic acid transport (H-symport)
   2-methylpropanoic acid [cytoplasm] + H+ [cytoplasm] <-> 2-methylpropanoic acid [extracellular] + H+ [extracellular]

148. 3-methylbutanoic acid transport (H-symport)
   3-methylbutanoic acid [cytoplasm] + H+ [cytoplasm] <-> 3-methylbutanoic acid [extracellular] + H+ [extracellular]

149. D aspartate transport inout via proton symport
   D-Aspartate [extracellular] + H+ [extracellular] <-> D-Aspartate [cytoplasm] + H+ [cytoplasm]
   Genes: COBRAProtein528 [HMPREF0511_RS06815]

150. Mannitol transport, diffusion
   D-Mannitol [cytoplasm] -> D-Mannitol [extracellular]

151. mannitol transport via PEP:Pyr PTS, EC 2.7.1.69
   D-Mannitol [extracellular] + Phosphoenolpyruvate [cytoplasm] -> D-Mannitol 1-phosphate [cytoplasm] + Pyruvate [cytoplasm]
   Genes: COBRAProtein48 [HMPREF0511_RS08290] and COBRAProtein47 [HMPREF0511_RS00180]

152. Raffinose transport in via symport
   H+ [extracellular] + Raffinose [extracellular] -> H+ [cytoplasm] + Raffinose [cytoplasm]
   Genes: COBRAProtein314 [HMPREF0511_RS02955]

153. Mg cation transporter
   Magnesium [extracellular] -> Magnesium [cytoplasm]
   Genes: COBRAProtein547 [HMPREF0511_RS00390]

154. Magnesium transport
   Magnesium [cytoplasm] <-> Magnesium [extracellular]
   Genes: COBRAProtein547 [HMPREF0511_RS00390]

Subsystem: Transport reactions